7,8-dihydroneopterin triphosphate biosynthesis in Pseudomonas fluorescens (strain SBW25)

Class: Cofactor biosynthesis

Sub-pathway: 7,8-dihydroneopterin triphosphate from GTP
Step 1 of 1: GTP cyclohydrolase FolE2, gene folE2 (PFLU_6088), UniProt C3K4H5, EC 3.5.4.16
  GTP + H2O = 7,8-dihydroneopterin 3'-triphosphate + formate + H(+) [RHEA:17473]
  Function: Converts GTP to 7,8-dihydroneopterin triphosphate.
  Evidence for the pathway: by sequence model
